MNXR94995: 4 Aminobenzoate mitochondrial transport via diffusion

Reaction: 4-aminobenzoate [side 1] = 4-aminobenzoate [side 2]
Mass and charge balanced. Transport between compartments.
Compounds:
- 4-aminobenzoate (MNXM421; chebi:17836), C7H6NO2, charge -1, SMILES NC1=CC=C(C(=O)[O-])C=C1

The same reaction in each source database:
- BiGG 4ABZt (4 Aminobenzoate mitochondrial transport via diffusion): 4-Aminobenzoate [extracellular] = 4-Aminobenzoate [cytosol]
- BiGG 4ABZtm (4 Aminobenzoate mitochondrial transport via diffusion): 4-Aminobenzoate [mitochondrion] = 4-Aminobenzoate [cytosol]
- BiGG EX_4abz_e (4 Aminobenzoate exchange): 4-Aminobenzoate [model boundary] = 4-Aminobenzoate [extracellular]
- ModelSEED rxn09794 (4-Aminobenzoate mitochondrial transport via diffusion; 4-Aminobenzoate transport via diffusion; 4ABZtm): ABEE [inside] = ABEE [outside]
- ModelSEED rxn13206 (4-Aminobenzoate mitochondrial transport via diffusion; 4-Aminobenzoate transport via diffusion; 4ABZt): ABEE [inside] = ABEE [outside]
- ModelSEED rxn32655 (4-Aminobenzoate transport via diffusion; TR_met1028_c_p): ABEE [inside] = ABEE [outside]
- VMH 4ABZt: 4-Aminobenzoate [cytosol] => 4-Aminobenzoate [extracellular]
- VMH 4ABZtex: 4-Aminobenzoate [extracellular] => 4-Aminobenzoate [periplasm]
